Tamoxifen
Oryzias latipes, Comparative Toxicogenomics Database, MeSH D013629

Interactions in context:
- Tamoxifen inhibits the reaction [Ethinyl Estradiol results in increased expression of ESR1 mRNA] (PMID 21963593)
- Tamoxifen promotes the reaction [Ethinyl Estradiol results in increased expression of VTG1 mRNA] (PMID 21963593)
- Tamoxifen inhibits the reaction [Ethinyl Estradiol results in increased expression of VTG2 mRNA] (PMID 21963593)

Effects on cell and tissue processes:
- Tamoxifen results in increased negative regulation of fertilization, in Ovum (PMID 33486801)
